Curated chemical-gene interactions, Comparative Toxicogenomics Database
Organism: Homo sapiens

The compound results in decreased activity of protein:
- ABCB1 (PMID 14690877)

Compound: 4-methoxyamphetamine (MeSH C100230)
